MNXR100364: Glycine transaminase

Reaction: 2-oxoglutarate + glycine = glyoxylate + L-glutamate
Mass and charge balanced.
Compounds:
- 2-oxoglutarate (MNXM1368744; chebi:16810), C5H4O5, charge -2, SMILES O=C([O-])CCC(=O)C(=O)[O-]
- glycine (MNXM29; chebi:57305), C2H5NO2, charge 0, SMILES [NH3+]CC(=O)[O-]
- glyoxylate (MNXM69; chebi:36655), C2HO3, charge -1, SMILES O=CC(=O)[O-]
- L-glutamate (MNXM741173; chebi:29985), C5H8NO4, charge -1, SMILES [NH3+][C@@H](CCC(=O)[O-])C(=O)[O-]
EC numbers: 2.6.1.4 (glycine transaminase); 2.6.1.44 (alanine--glyoxylate transaminase); 2.6.1.7 (kynurenine--oxoglutarate transaminase)

The same reaction in each source database:
- BiGG GLYTA (Glycine transaminase): 2-Oxoglutarate + Glycine = L-Glutamate + Glyoxylate
- BiGG GLYTA_1 (Glycine transaminase): 2-Oxoglutarate + Glycine = L-Glutamate + Glyoxylate
- KEGG R00372 (glycine:2-oxoglutarate aminotransferase): Glycine + 2-Oxoglutarate <=> Glyoxylate + L-Glutamate
- MetaCyc GLYCINE-AMINOTRANSFERASE-RXN: glycine + 2-oxoglutarate <=> glyoxylate + L-glutamate
- Rhea 14089: glycine + 2-oxoglutarate = glyoxylate + L-glutamate
- SABIO-RK 839: Glycine + 2-Oxoglutarate = L-Glutamate + Glyoxylate
- ModelSEED rxn00275 (Glycine:2-oxoglutarate aminotransferase; Glycine aminotransferase; L-glutamate:glyoxylate aminotransferase; R00372; glutamic-glyoxylic transaminase; glycine aminotransferase; glycine transaminase; glycine:2-oxoglutarate aminotransferase; glyoxylate-glutamate aminotransferase; glyoxylate-glutamic transaminase): 2-Oxoglutarate + Glycine = L-Glutamate + Glyoxalate
- ModelSEED rxn27909 (glyoxylate-glutamate aminotransferase; GLYCINE-AMINOTRANSFERASE-RXN.x; Glycine aminotransferase; Glycine:2-oxoglutarate aminotransferase; L-glutamate:glyoxylate aminotransferase; glutamic-glyoxylic transaminase; glycine aminotransferase; glycine transaminase; glycine:2-oxoglutarate aminotransferase; glyoxylate-glutamic transaminase): 2-Oxoglutarate + Glycine = L-Glutamate + Glyoxalate
- ModelSEED rxn32307 (Glycine aminotransferase; Glycine:2-oxoglutarate aminotransferase; L-glutamate:glyoxylate aminotransferase; glutamic-glyoxylic transaminase; glycine aminotransferase; glycine transaminase; glycine:2-oxoglutarate aminotransferase; glyoxylate-glutamate aminotransferase; glyoxylate-glutamic transaminase; rxn353_p): 2-Oxoglutarate + Glycine = L-Glutamate + Glyoxalate
- ModelSEED rxn35212 (glycine transaminase; Glycine aminotransferase; Glycine:2-oxoglutarate aminotransferase; L-glutamate:glyoxylate aminotransferase; R_GLYTA; glutamic-glyoxylic transaminase; glycine aminotransferase; glycine:2-oxoglutarate aminotransferase; glyoxylate-glutamate aminotransferase; glyoxylate-glutamic transaminase): L-Glutamate + Glyoxalate = 2-Oxoglutarate + Glycine
